Regulon: AraR regulon
Species: Clostridium beijerincki NCIMB 8052
Database: RegPrecise 3
Biological process: Arabinose utilization
Effector: Arabinose
Regulator family: GntR/Others
Regulator locus tag: Cbei_4456
Regulog: AraR - Clostridia-1
Regulator type: Transcription factor
Regulation mode: repressor
Size: 14 genes in 6 operons
Method: comparative genomics reconstruction; positions are relative to the first gene's start codon

Regulated operons:
- araA. Sites: CATCTTGTATGTACAACATT at -260 (score 5.1); AAGCTTGTACATACATCAAA at -227 (score 4.6). Genes: araA (Cbei_4457): L-arabinose isomerase (EC 5.3.1.4).
- Cbei_4461-Cbei_4460-Cbei_4459. Site: GATGTGGTACGTACATGTTT at -52 (score 4.9). Genes: Cbei_4461: Putative arabinose-regulated ABC transport system, ATP-binding protein; Cbei_4460: Putative arabinose-regulated ABC transport system, permease protein; Cbei_4459: Putative arabinose-regulated ABC transport system, permease protein.
- araJ-araI. Sites: TTTCATGTATGTACAAGTAT at -267 (score 4.9); AAAATTGTACATACAATTAT at -234 (score 4.9). Genes: araJ (Cbei_4464): Predicted arabinose response two-component system sensor histidine kinase; araI (Cbei_4463): Predicted arabinose response two-component system sensor histidine kinase/response regulator hybrid.
- Cbei_4451-araF-araG-araH. Sites: CATGAAGTACGTACAACATA at -310 (score 4.4); ATTGATGTACTTACAAGATA at -135 (score 4.4). Genes: Cbei_4451: hypothetical protein; araF (Cbei_4450): L-arabinose-binding periplasmic protein precursor AraF (TC 3.A.1.2.2); araG (Cbei_4449): L-arabinose transport, ATP binding protein; araH (Cbei_4448): L-arabinose transport system permease protein (TC 3.A.1.2.2).
- epiA. Sites: ATAATTGTATGTACAATTTT at -123 (score 4.9); ATACTTGTACATACATGAAA at -90 (score 4.9). Genes: epiA (Cbei_4465): L-arabinose-specific 1-epimerase (mutarotase).
- Cbei_4456-araD-Cbei_4454. Site: CATCAAGTGCGTACAACTTT at -99 (score 4.5). Genes: Cbei_4456: Transcriptional repressor of arabinoside utilization operon, GntR family; araD (Cbei_4455): L-ribulose-5-phosphate 4-epimerase (EC 5.1.3.4); Cbei_4454: Transaldolase (EC 2.2.1.2).
